MNXR118657: reaction in the MetaNetX namespace

Reaction: a [cysteine desulfurase]-(S-sulfanyl)2-[disordered-form scaffold protein] complex = an S-sulfanyl-[cysteine desulfurase]-S-sulfanyl-[disordered-form scaffold protein] complex
Not balanced or not checked.
Compounds:
- a [cysteine desulfurase]-(S-sulfanyl)2-[disordered-form scaffold protein] complex (MNXM147927; metacycM:CD-2S-SP-Complex)
- an S-sulfanyl-[cysteine desulfurase]-S-sulfanyl-[disordered-form scaffold protein] complex (MNXM148071; metacycM:S-CD-S-SP-Complex)
EC numbers: 2.8.1

The same reaction in each source database:
- MetaCyc RXN-14386: an S-sulfanyl-[cysteine desulfurase]-S-sulfanyl-[disordered-form scaffold protein] complex => a [cysteine desulfurase]-(S-sulfanyl)2-[disordered-form scaffold protein] complex
